Protein lipoylation via endogenous pathway in Staphylococcus aureus (strain COL)

Class: Protein modification

Sub-pathway: protein N(6)-(lipoyl)lysine from octanoyl-[acyl-carrier-protein]
Member: Lipoyl synthase, gene lipA (SACOL0927), UniProt Q5HHG0, EC 2.8.1.8
  [[Fe-S] cluster scaffold protein carrying a second [4Fe-4S](2+) cluster] + N(6)-octanoyl-L-lysyl-[protein] + 2 oxidized [2Fe-2S]-[ferredoxin] + 2 S-adenosyl-L-methionine + 4 H(+) = [[Fe-S] cluster scaffold protein] + N(6)-[(R)-dihydrolipoyl]-L-lysyl-[protein] + 4 Fe(3+) + 2 hydrogen sulfide + 2 5'-deoxyadenosine + 2 L-methionine + 2 reduced [2Fe-2S]-[ferredoxin] [RHEA:16585]
  Cofactors: [4Fe-4S] cluster
  Location: Cytoplasm
  Function: Catalyzes the radical-mediated insertion of two sulfur atoms into the C-6 and C-8 positions of the octanoyl moiety bound to the lipoyl domains of lipoate-dependent enzymes, thereby converting the octanoylated domains into lipoylated derivatives.
  Evidence for the pathway: by sequence model
